Pathway figure: EGFR, FGFR, PI3K and MEK pathways and their potential inhibitors in triple-negative breast cancer (TNBC)
Paper: Divide and Conquer—Targeted Therapy for Triple-Negative Breast Cancer. Milica Nedeljković, et al. Int J Mol Sci. 2025 Feb;26(4). PMC11855393, F4
Possible Homo sapiens genes, matched automatically to the figure's text: EGF, EGFR, PTEN, MTOR

Caption: Overview of EGFR, FGFR, PI3K and MEK pathways and their potential inhibitors in triple-negative breast cancer (TNBC). Inhibitors are shown in red. When EGFR and VEGFR are engaged by ligands, they become activated and drive multiple signaling pathways such as PI3K/AKT, RAS/MAPK and others. PI3K transduces growth factor signaling and activates the AKT kinase, which results in the phosphorylation of the mTOR, leading to increased protein synthesis and cell growth. AKT activity is downregulated by the tumor suppressor PTEN. Cetuximab and panitumumab are mAbs directed against the extracellular domain of EGFR. Gefitinib, erlotinib, dacomitinib, afatinib, lapatinib, neratinib, and osimertinib are tyrosine kinase inhibitors that target EGFR and bind to the ATP-binding site of the receptor. Bevacizumab is a mAb against VEGF-A ligand. Ramucirumab is a human IgG1 monoclonal antibody that is directed against the extracellular domain of VEGFR-2. Lenvatinib, sunitinib, axitinib, sorafenib, tivozanib, sunitinib are kinase inhibitors that neutralize VEGFR1-3. Cabozantinib, apatinib, pazopanib, regorafenib, vandetanib and ENMD-2076 are kinase inhibitors that target VEGFR2. Pimasertib is a selective MEK1/2 inhibitor. Everolimus is a protein kinase inhibitor of mTOR. Alpelisib is an oral, alpha-selective PI3K inhibitor. Ipatasertib and capivasertib are highly specific pan-AKT inhibitors. Abbreviations: triple-negative breast cancer (TNBC); epidermal growth factor receptor (EGFR); epidermal growth factor (EGF); vascular endothelial growth factor receptors (VEGFR); vascular endothelial growth factor (VEGF); phosphoinositide 3-kinase (PI3K); mammalian target of rapamycin (mTOR); phosphatidylinositol-3,4,5-trisphosphate (PIP3); guanosine triphosphate (GTP); rapidly accelerated fibrosarcoma (RAF); mitogen-activated extracellular signal-regulated kinase (MEK); extracellular signal-regulated kinase (ERK); monoclonal antibodies (mAbs)
